Relations of Homo sapiens HNRNPCL2 in Comparative Toxicogenomics Database, through Pathway Commons
This database curates links between chemicals and genes. Its gene-to-gene pairs are inferred by rule, often only because both genes are linked to the same chemical, so the cited papers may not show a direct effect.

HNRNPCL2 has its state changed by CXCL8 [PMID 25435355, 28238931]; HSPA1A [PMID 25435355, 31730894].
HNRNPCL2 is affected by benzo[a]pyrene [PMID 25435355, 27901495]; cadmium atom [PMID 35301059]; urethane [PMID 28818685].